Transcriptome-Based WGCNA Analysis Reveals Regulated Metabolite Fluxes between Floral Color and Scent in Narcissus tazetta Flower
Transcriptome-Based WGCNA Analysis Reveals Regulated Metabolite Fluxes between Floral Color and Scent in Narcissus tazetta Flower. Jingwen Yang, et al. Int J Mol Sci. 2021 Aug;22(15):8249. PMC8348138, F4

Expression patterns of DEGs related to branches of the phenylpropanoid pathway in tepals and coronas of Narcissus during flower development. Branches of the phenylpropanoid pathway in Narcissus and expression patterns analysis of DEGs, are related to flavonoids metabolic pathway and benzenoid/phenylpropanoid metabolic pathway. The red line and arrowhead in the left panel represent the phenylpropanoid biosynthesis pathway, and the black line and arrowhead represent the flavonoid/anthocyanin biosynthesis pathway. The heat map shows the expression patterns of differentially expressed structural genes related to branches of the phenylpropanoid pathway in the tepals and coronas at different periods (left down). Each row means one unigene and the expression changes of unigenes are shown by color grids based on FPKM value (fragments per kilobase of exon per million reads mapped). The color bar from blue to orange shows upregulated; from orange to blue is downregulated. Enzyme names are shown in the gray background circle. 4CL, 4-coumarate CoA ligase; KAT, 3-ketoacyl-CoA thiolase; C4H, cinnamic acid 4-hydroxylase; AOC3, amine oxidase, copper containing 3; PAR, phenylacetaldehyde reductase; BEAT, acetyl-CoA: benzylalcohol acetyltransferase; BPBT, benzoyl-CoA: benzoyl-CoA: benzyl alcohol/phenylethanol benzoyltransferas; PAL, phenylalanine ammonia-lyase; PAAS, phenylacetaldehyde synthase; CHS, chalcone synthase; CHI, chalcone isomerase; F3H, favanone 3-hydroxylase; FLS, flavonol synthase; DFR, dihydroflavonol 4-reductase; ANS, anthocyanin synthase; C3H, p-coumarate 3-hydroxylase; COMT, caffeic acid 3-o-methyltransferase.

Possible Homo sapiens genes, matched automatically to the figure's text: AOC3, C2
